Pathway figure: Gallic Acid Induces Necroptosis via TNF–A Signaling Pathway in Activated Hepatic Stellate Cells
Paper: Gallic Acid Induces Necroptosis via TNF–α Signaling Pathway in Activated Hepatic Stellate Cells. Ya Ju Chang, et al. PLoS One. 2015;10(3):e0120713. PMC4376672, F7
Text mining of the figure suggests these Homo sapiens genes: TNF, TRADD, CYLD, TNFRSF9, PCSK1, RIPK3, MPRIP, CASP1, CASP2, CASP4, CASP5, CASP6, CASP8, CASP9, CASP10, CASP12, CASP14, CASP3, CASP7, RELA, SYT1, GORASP1, WNK1, CD40, ARHGEF7, ASCC1, H3P40

Caption: GA induced the bioactivities of aHSCs in several ways: GA 1) depletes GSH and 2) suppresses catalase activity, and 3) promoted the expression of TNF−α and the formation of TNFR1-elicited necrosome complexes, resulting in the accumulation of Ca2+ and activation of calpain 1 to attack the lysosomes, leading to necroptosis.
